ITGBL1: pathway-derived functional interactions
Reactome functional interaction network. Organism: Homo sapiens.

ITGBL1 acts on [catalysis, same complex] FYN.
ITGBL1 is acted on by [catalysis, same complex, shared input] PTK2, PTK2B.
ITGBL1 is functionally linked, without direction, to [same complex, shared input] ACTB, ACTBL2, ACTG1, ACTN1, ACTN2, ACTN4, CAV1, COL10A1, COL11A1, COL11A2, COL12A1, COL13A1, COL14A1, COL15A1, COL16A1, COL17A1, COL1A1, COL1A2, COL20A1, COL27A1, COL2A1, COL3A1, COL4A1, COL4A2, COL4A3, COL4A4, COL4A5, COL4A6, COL5A1, COL5A2, COL5A3, COL6A1, COL6A2, COL6A3, COL8A1, COL8A2, COL9A1, COL9A2, COL9A3, FLNA, FLNB, FN1, LAMA1, LAMA2, LAMA3, LAMA4, LAMA5, LAMB1, LAMB2, LAMB3, LAMB4, LAMC1, LAMC2, LAMC3, NTN4, VCL.
ITGBL1 is functionally linked, without direction, to [same complex] DMBT1, ITGA1, ITGA10, ITGA11, ITGA2, ITGA2B, ITGA3, ITGA4, ITGA5, ITGA6, ITGA7, ITGA8, ITGA9, ITGAD, ITGAE, ITGAL, ITGAM, ITGAV, ITGAX.
ITGBL1 is functionally linked, without direction, to [shared input] LIMS1, PARVA, PARVB.